Curated chemical-gene interactions, Comparative Toxicogenomics Database
Organism: Rattus norvegicus

Effects on cell and tissue processes:
- [Cisplatin affects amino acid metabolic process] which results in increased abundance of the compound, in Serum (PMID 39182635)

Compound: aceglutamide (MeSH C032007)
